MZF1: pathway-derived functional interactions
Reactome functional interaction network. Organism: Homo sapiens.

- MZF1 is acted on by [expression control] ATF3.